# RNF187
Organism: Homo sapiens
Identifier: Q5TA31
Protein name: E3 ubiquitin-protein ligase RNF187

Regulation collected from pathway and interaction resources:
1. TRIM7 (E3 ubiquitin-protein ligase TRIM7) activates RNF187 [ELM, HINT, SIGNOR; PMID 35867826, 35893676, 25851810]
2. BIRC6+RPS27A complex activates RNF187 [SIGNOR; PMID 34199813]
3. BIRC6+UBA52 complex activates RNF187 [SIGNOR; PMID 34199813]
4. BIRC6+UBB complex activates RNF187 [SIGNOR; PMID 34199813]
5. BIRC6+UBC complex activates RNF187 [SIGNOR; PMID 34199813]
6. RPS27A+UBE2A complex activates RNF187 [SIGNOR; PMID 34199813]
7. RPS27A+UBE2B complex activates RNF187 [SIGNOR; PMID 34199813]
8. RPS27A+UBE2C complex activates RNF187 [SIGNOR; PMID 34199813]
9. RPS27A+UBE2D1 complex activates RNF187 [SIGNOR; PMID 34199813]
10. RPS27A+UBE2D2 complex activates RNF187 [SIGNOR; PMID 34199813]
11. RPS27A+UBE2D3 complex activates RNF187 [SIGNOR; PMID 34199813]
12. RPS27A+UBE2D4 complex activates RNF187 [SIGNOR; PMID 34199813]
13. RPS27A+UBE2E1 complex activates RNF187 [SIGNOR; PMID 34199813]
14. RPS27A+UBE2E2 complex activates RNF187 [SIGNOR; PMID 34199813]
15. RPS27A+UBE2E3 complex activates RNF187 [SIGNOR; PMID 34199813]
16. RPS27A+UBE2G1 complex activates RNF187 [SIGNOR; PMID 34199813]
17. RPS27A+UBE2G2 complex activates RNF187 [SIGNOR; PMID 34199813]
18. RPS27A+UBE2H complex activates RNF187 [SIGNOR; PMID 34199813]
19. RPS27A+UBE2I complex activates RNF187 [SIGNOR; PMID 34199813]
20. RPS27A+UBE2J1 complex activates RNF187 [SIGNOR; PMID 34199813]
21. RPS27A+UBE2J2 complex activates RNF187 [SIGNOR; PMID 34199813]
22. RPS27A+UBE2K complex activates RNF187 [SIGNOR; PMID 34199813]
23. RPS27A+UBE2L3 complex activates RNF187 [SIGNOR; PMID 34199813]
24. RPS27A+UBE2L5 complex activates RNF187 [SIGNOR; PMID 34199813]
25. RPS27A+UBE2L6 complex activates RNF187 [SIGNOR; PMID 34199813]
26. RPS27A+UBE2M complex activates RNF187 [SIGNOR; PMID 34199813]
27. RPS27A+UBE2N complex activates RNF187 [SIGNOR; PMID 34199813]
28. RPS27A+UBE2NL complex activates RNF187 [SIGNOR; PMID 34199813]
29. RPS27A+UBE2Q1 complex activates RNF187 [SIGNOR; PMID 34199813]
30. RPS27A+UBE2Q2 complex activates RNF187 [SIGNOR; PMID 34199813]
31. RPS27A+UBE2R2 complex activates RNF187 [SIGNOR; PMID 34199813]
32. RPS27A+UBE2S complex activates RNF187 [SIGNOR; PMID 34199813]
33. RPS27A+UBE2T complex activates RNF187 [SIGNOR; PMID 34199813]
34. RPS27A+UBE2U complex activates RNF187 [SIGNOR; PMID 34199813]
35. RPS27A+UBE2V1 complex activates RNF187 [SIGNOR; PMID 34199813]
36. RPS27A+UBE2V2 complex activates RNF187 [SIGNOR; PMID 34199813]
37. RPS27A+UBE2W complex activates RNF187 [SIGNOR; PMID 34199813]
38. RPS27A+UBE2Z complex activates RNF187 [SIGNOR; PMID 34199813]
39. UBA52+UBE2A complex activates RNF187 [SIGNOR; PMID 34199813]
40. UBA52+UBE2B complex activates RNF187 [SIGNOR; PMID 34199813]
41. UBA52+UBE2C complex activates RNF187 [SIGNOR; PMID 34199813]
42. UBA52+UBE2D1 complex activates RNF187 [SIGNOR; PMID 34199813]
43. UBA52+UBE2D2 complex activates RNF187 [SIGNOR; PMID 34199813]
44. UBA52+UBE2D3 complex activates RNF187 [SIGNOR; PMID 34199813]
45. UBA52+UBE2D4 complex activates RNF187 [SIGNOR; PMID 34199813]
46. UBA52+UBE2E1 complex activates RNF187 [SIGNOR; PMID 34199813]
47. UBA52+UBE2E2 complex activates RNF187 [SIGNOR; PMID 34199813]
48. UBA52+UBE2E3 complex activates RNF187 [SIGNOR; PMID 34199813]
49. UBA52+UBE2G1 complex activates RNF187 [SIGNOR; PMID 34199813]
50. UBA52+UBE2G2 complex activates RNF187 [SIGNOR; PMID 34199813]
51. UBA52+UBE2H complex activates RNF187 [SIGNOR; PMID 34199813]
52. UBA52+UBE2I complex activates RNF187 [SIGNOR; PMID 34199813]
53. UBA52+UBE2J1 complex activates RNF187 [SIGNOR; PMID 34199813]
54. UBA52+UBE2J2 complex activates RNF187 [SIGNOR; PMID 34199813]
55. UBA52+UBE2K complex activates RNF187 [SIGNOR; PMID 34199813]
56. UBA52+UBE2L3 complex activates RNF187 [SIGNOR; PMID 34199813]
57. UBA52+UBE2L5 complex activates RNF187 [SIGNOR; PMID 34199813]
58. UBA52+UBE2L6 complex activates RNF187 [SIGNOR; PMID 34199813]
59. UBA52+UBE2M complex activates RNF187 [SIGNOR; PMID 34199813]
60. UBA52+UBE2N complex activates RNF187 [SIGNOR; PMID 34199813]
61. UBA52+UBE2NL complex activates RNF187 [SIGNOR; PMID 34199813]
62. UBA52+UBE2Q1 complex activates RNF187 [SIGNOR; PMID 34199813]
63. UBA52+UBE2Q2 complex activates RNF187 [SIGNOR; PMID 34199813]
64. UBA52+UBE2R2 complex activates RNF187 [SIGNOR; PMID 34199813]
65. UBA52+UBE2S complex activates RNF187 [SIGNOR; PMID 34199813]
66. UBA52+UBE2T complex activates RNF187 [SIGNOR; PMID 34199813]
67. UBA52+UBE2U complex activates RNF187 [SIGNOR; PMID 34199813]
68. UBA52+UBE2V1 complex activates RNF187 [SIGNOR; PMID 34199813]
69. UBA52+UBE2V2 complex activates RNF187 [SIGNOR; PMID 34199813]
70. UBA52+UBE2W complex activates RNF187 [SIGNOR; PMID 34199813]
71. UBA52+UBE2Z complex activates RNF187 [SIGNOR; PMID 34199813]
72. UBB+UBE2A complex activates RNF187 [SIGNOR; PMID 34199813]
73. UBB+UBE2B complex activates RNF187 [SIGNOR; PMID 34199813]
74. UBB+UBE2C complex activates RNF187 [SIGNOR; PMID 34199813]
75. UBB+UBE2D1 complex activates RNF187 [SIGNOR; PMID 34199813]
76. UBB+UBE2D2 complex activates RNF187 [SIGNOR; PMID 34199813]
77. UBB+UBE2D3 complex activates RNF187 [SIGNOR; PMID 34199813]
78. UBB+UBE2D4 complex activates RNF187 [SIGNOR; PMID 34199813]
79. UBB+UBE2E1 complex activates RNF187 [SIGNOR; PMID 34199813]
80. UBB+UBE2E2 complex activates RNF187 [SIGNOR; PMID 34199813]
81. UBB+UBE2E3 complex activates RNF187 [SIGNOR; PMID 34199813]
82. UBB+UBE2G1 complex activates RNF187 [SIGNOR; PMID 34199813]
83. UBB+UBE2G2 complex activates RNF187 [SIGNOR; PMID 34199813]
84. UBB+UBE2H complex activates RNF187 [SIGNOR; PMID 34199813]
85. UBB+UBE2I complex activates RNF187 [SIGNOR; PMID 34199813]
86. UBB+UBE2J1 complex activates RNF187 [SIGNOR; PMID 34199813]
87. UBB+UBE2J2 complex activates RNF187 [SIGNOR; PMID 34199813]
88. UBB+UBE2K complex activates RNF187 [SIGNOR; PMID 34199813]
89. UBB+UBE2L3 complex activates RNF187 [SIGNOR; PMID 34199813]
90. UBB+UBE2L5 complex activates RNF187 [SIGNOR; PMID 34199813]
91. UBB+UBE2L6 complex activates RNF187 [SIGNOR; PMID 34199813]
92. UBB+UBE2M complex activates RNF187 [SIGNOR; PMID 34199813]
93. UBB+UBE2N complex activates RNF187 [SIGNOR; PMID 34199813]
94. UBB+UBE2NL complex activates RNF187 [SIGNOR; PMID 34199813]
95. UBB+UBE2Q1 complex activates RNF187 [SIGNOR; PMID 34199813]
96. UBB+UBE2Q2 complex activates RNF187 [SIGNOR; PMID 34199813]
97. UBB+UBE2R2 complex activates RNF187 [SIGNOR; PMID 34199813]
98. UBB+UBE2S complex activates RNF187 [SIGNOR; PMID 34199813]
99. UBB+UBE2T complex activates RNF187 [SIGNOR; PMID 34199813]
100. UBB+UBE2U complex activates RNF187 [SIGNOR; PMID 34199813]
101. UBB+UBE2V1 complex activates RNF187 [SIGNOR; PMID 34199813]
102. UBB+UBE2V2 complex activates RNF187 [SIGNOR; PMID 34199813]
103. UBB+UBE2W complex activates RNF187 [SIGNOR; PMID 34199813]
104. UBB+UBE2Z complex activates RNF187 [SIGNOR; PMID 34199813]
105. UBC+UBE2A complex activates RNF187 [SIGNOR; PMID 34199813]
106. UBC+UBE2B complex activates RNF187 [SIGNOR; PMID 34199813]
107. UBC+UBE2C complex activates RNF187 [SIGNOR; PMID 34199813]
108. UBC+UBE2D1 complex activates RNF187 [SIGNOR; PMID 34199813]
109. UBC+UBE2D2 complex activates RNF187 [SIGNOR; PMID 34199813]
110. UBC+UBE2D3 complex activates RNF187 [SIGNOR; PMID 34199813]
111. UBC+UBE2D4 complex activates RNF187 [SIGNOR; PMID 34199813]
112. UBC+UBE2E1 complex activates RNF187 [SIGNOR; PMID 34199813]
113. UBC+UBE2E2 complex activates RNF187 [SIGNOR; PMID 34199813]
114. UBC+UBE2E3 complex activates RNF187 [SIGNOR; PMID 34199813]
115. UBC+UBE2G1 complex activates RNF187 [SIGNOR; PMID 34199813]
116. UBC+UBE2G2 complex activates RNF187 [SIGNOR; PMID 34199813]
117. UBC+UBE2H complex activates RNF187 [SIGNOR; PMID 34199813]
118. UBC+UBE2I complex activates RNF187 [SIGNOR; PMID 34199813]
119. UBC+UBE2J1 complex activates RNF187 [SIGNOR; PMID 34199813]
120. UBC+UBE2J2 complex activates RNF187 [SIGNOR; PMID 34199813]
121. UBC+UBE2K complex activates RNF187 [SIGNOR; PMID 34199813]
122. UBC+UBE2L3 complex activates RNF187 [SIGNOR; PMID 34199813]
123. UBC+UBE2L5 complex activates RNF187 [SIGNOR; PMID 34199813]
124. UBC+UBE2L6 complex activates RNF187 [SIGNOR; PMID 34199813]
125. UBC+UBE2M complex activates RNF187 [SIGNOR; PMID 34199813]
126. UBC+UBE2N complex activates RNF187 [SIGNOR; PMID 34199813]
127. UBC+UBE2NL complex activates RNF187 [SIGNOR; PMID 34199813]
128. UBC+UBE2Q1 complex activates RNF187 [SIGNOR; PMID 34199813]
129. UBC+UBE2Q2 complex activates RNF187 [SIGNOR; PMID 34199813]
130. UBC+UBE2R2 complex activates RNF187 [SIGNOR; PMID 34199813]
131. UBC+UBE2S complex activates RNF187 [SIGNOR; PMID 34199813]
132. UBC+UBE2T complex activates RNF187 [SIGNOR; PMID 34199813]
133. UBC+UBE2U complex activates RNF187 [SIGNOR; PMID 34199813]
134. UBC+UBE2V1 complex activates RNF187 [SIGNOR; PMID 34199813]
135. UBC+UBE2V2 complex activates RNF187 [SIGNOR; PMID 34199813]
136. UBC+UBE2W complex activates RNF187 [SIGNOR; PMID 34199813]
137. UBC+UBE2Z complex activates RNF187 [SIGNOR; PMID 34199813]
138. AR (Androgen receptor) regulates transcription of RNF187 [HTRIdb; PMID 20610535]
139. HIF1A (Hypoxia-inducible factor 1-alpha) regulates transcription of RNF187 [JASPAR, PAZAR, DoRothEA confidence C; PMID 19828020]

Intercellular roles and location: intracellular